MNXR196624: reaction in the MetaNetX namespace

Reaction: (22R,23R)-22,23-dihydroxycampest-4-en-3-one (MNXM1371908) + a reduced two electron carrier (MNXM36) = 3-dehydro-6-deoxoteasterone (MNXM732213) + Acceptor (MNXM8975)
Not balanced or not checked.
Compounds:
- (22R,23R)-22,23-dihydroxycampest-4-en-3-one (MNXM1371908; chebi:80402), C28H46O3, charge 0, SMILES CC(C)[C@H](C)[C@@H](O)[C@H](O)[C@@H](C)[C@H]1CC[C@H]2[C@@H]3CCC4=CC(=O)CC[C@]4(C)[C@H]3CC[C@]12C
- a reduced two electron carrier (MNXM36; metacycM:Donor-H2), H4*, charge 0, SMILES [H][*]([H])([H])[H]
- 3-dehydro-6-deoxoteasterone (MNXM732213; chebi:20710), C28H48O3, charge 0, SMILES CC(C)[C@H](C)[C@@H](O)[C@H](O)[C@@H](C)[C@H]1CC[C@H]2[C@@H]3CC[C@H]4CC(=O)CC[C@]4(C)[C@H]3CC[C@]12C
- Acceptor (MNXM8975; keggC:C00028)

The same reaction in each source database:
- ModelSEED rxn41025: 3-Dehydro-6-deoxoteasterone + Acceptor = (22R,23R)-22,23-Dihydroxy-campest-4-en-3-one + Donor-H2
